Caption: Illustration of TAG metabolism pathway. Phospholipid:diacylglycerol acyltransferase (PDAT) is only present in yeast and plants. Thus, it is not considered in this study. Triacylglycerol lipase is sourced from Pseudomonas aeruginosa that reversibly converts Triacylglycerol and Diacylglycerol. WS/DGAT is the same enzyme as in WE synthesis.
Paper: Bioinformatics Analysis of Metabolism Pathways of Archaeal Energy Reserves. Liang Wang, et al. Sci Rep. 2019;9:1034. PMC6355812, F5
Pathway figure: Illustration of TAG metabolism pathway
